Caption: A proposed model of how nutrition-sensing factors regulate vitamin D metabolism in response to fasting and diabetes. We proposed that at least two molecular pathways are involved in the suppression of the CYP2R1 by fasting in the liver. These same metabolism-regulating pathways are activated in diabetes. The first one is mediated by the fasting-inducible cofactor PGC-1α through nuclear receptor ERRα. The second one is mediated through the cortisol/GR pathway. CYP2R1 repression results in suppression of vitamin D 25-hydroxylation, the first bioactivation step in the liver. On the other hand, fasting induces CYP24A1 in the kidney through a mechanism involving the PGC-1α-ERRα pathway. Induction of CYP24A1 is expected to induce catabolism of vitamin D. Suppression of the 25-hydroxylation in the liver and induction of the deactivation step in the kidney may lead to a lower plasma level of 25-OH-D and, in turn, vitamin D deficiency.
Paper: Fasting-Induced Transcription Factors Repress Vitamin D Bioactivation, a Mechanism for Vitamin D Deficiency in Diabetes. Sanna-Mari Aatsinki, et al. Diabetes. 2019 May;68(5):918-931. PMC6477896, F6
Pathway figure: Proposed model of how nutrition-sensing factors regulate vitamin D metabolism in response to fasting and diabetes
